A biosynthetic gene cluster
Organism: Epichloe festucae Fl1 (NCBI taxon 35717)
Biosynthetic class: NRPS
Locus: CP031385.1, positions 7787800-7865900. Evidence linking the locus to the compound: Correlation of genomic and metabolomic data [doi:10.1371/journal.pgen.1003323]
Annotation: completeness unknown, quality questionable, entry pending.

Genes, in cluster order
- C2857_007929 (QPG95273.1): nrps. predicted role: biosynthetic; domain order AMP-binding - PCP - Condensation_DCL - AMP-binding - PCP - Condensation_DCL - AMP-binding - PP-binding - Condensation_DCL
- C2857_007930 (QPG95274.1): hypothetical protein. predicted role: biosynthetic, additional; domain order PKS_KR
- C2857_007931 (QPG95275.1): hypothetical protein
- C2857_007932 (QPG95276.1): hypothetical protein. predicted role: biosynthetic, additional; domains p450
- DMAW2 (C2857_007933, QPG95277.1): Tryptophan dimethylallyltransferase 2. predicted role: biosynthetic; domains dmat
- C2857_007934 (QPG95278.1): hypothetical protein. predicted role: biosynthetic, additional; domains PhyH
- C2857_007935 (QPG95279.1): hypothetical protein. predicted role: biosynthetic, additional
- C2857_007936 (QPG95280.1): hypothetical protein. predicted role: other
- C2857_007937 (QPG95281.1): hypothetical protein
- C2857_007938 (QPG95282.1): hypothetical protein. predicted role: biosynthetic, additional
- C2857_007939 (QPG95283.1): nrps. predicted role: biosynthetic; domain order AMP-binding - PCP - Condensation_DCL

References: doi:10.1371/journal.pgen.1003323

This cluster makes ergovaline (MIBiG BGC0003162).

Compounds
- ergovaline: C29H35N5O5, 533.2638 Da; class Terpenoid-alkaloid, Tryptophan-derived; SMILES CC(C)[C@H]1C(=O)N2CCC[C@H]2[C@]3(N1C(=O)[C@](O3)(C)NC(=O)[C@H]4CN([C@@H]5CC6=CNC7=CC=CC(=C67)C5=C4)C)O; structure evidence: Mass spectrometry [doi:10.1371/journal.pgen.1003323]; database ids pubchem:104843